Organism: Homo sapiens
Source: HGNC, functional category of intercellular communication
Parent category: ligand

Members (4):
IGFL1, IGFL2, IGFL3, IGFL4

Category: igf